Organism: Homo sapiens

Regulation collected from pathway and interaction resources:
1. KIR3DL3 (Killer cell immunoglobulin-like receptor 3DL3) acts on [this gene product] [Cellinker, Wojtowicz2020; PMID 32822567]
2. TMIGD2 (Transmembrane and immunoglobulin domain-containing protein 2) acts on [this gene product] [Cellinker, Wojtowicz2020; PMID 32822567]
3. FOXP3 (Forkhead box protein P3) regulates transcription of [this gene product] [HTRIdb; PMID 20554955]

Intercellular roles and location: adhesion, cell adhesion, cell surface, cell surface ligand, extracellular, ligand, plasma membrane, plasma membrane transmembrane, receptor, transmembrane

Target: HHLA2
Identifier: Q9UM44
Protein name: HERV-H LTR-associating protein 2